BCL2: innate immunity interactions
Curated in InnateDB. Organism: Homo sapiens.

- BAX interacts with BCL2 (physical association). experimental interaction detection, PMID 9194558; affinity chromatography technology, PMID 14980220; affinity chromatography technology, PMID 15231068; affinity chromatography technology, PMID 8358790; affinity chromatography technology, PMID 20865015; affinity chromatography technology, PMID 21778226; anti tag coimmunoprecipitation, PMID 18981409; anti tag coimmunoprecipitation, epithelial cell, melanoma cell line, PMID 22705850; affinity chromatography technology, PMID 22262057; anti tag coimmunoprecipitation, PMID 17289999; affinity chromatography technology, PMID 10716992; affinity chromatography technology, PMID 23479509
- BCL2 interacts with BECN1 (physical association). anti tag coimmunoprecipitation, epithelial cell, cervical cancer cell line, PMID 19347031; coimmunoprecipitation, epithelial cell, cervical cancer cell line, PMID 17438366; tandem affinity purification, epithelial cell, osteosarcoma cell line, PMID 19050071; two hybrid, PMID 16179260; anti tag coimmunoprecipitation, epithelial cell, embryonic kidney cell line, PMID 16179260; coimmunoprecipitation, epithelial cell, cervical cancer cell line, PMID 16179260; anti bait coimmunoprecipitation, epithelial cell, prostate adenocarcinoma cell, PMID 19273585; anti bait coimmunoprecipitation, epithelial cell, pancreatic adenocarcinoma cell line, PMID 20622903; affinity chromatography technology, PMID 21543763; affinity chromatography technology, PMID 20889974; anti tag coimmunoprecipitation, PMID 19050071; affinity chromatography technology, PMID 21358617; affinity chromatography technology, PMID 20010695; affinity chromatography technology, PMID 23564079; anti bait coimmunoprecipitation, PMID 19959994; anti tag coimmunoprecipitation, PMID 21358617; anti tag coimmunoprecipitation, PMID 23954414; anti bait coimmunoprecipitation, PMID 24034250; affinity chromatography technology, PMID 23316280; affinity chromatography technology, PMID 21971985; affinity chromatography technology, PMID 23479509; affinity chromatography technology, PMID 22622204; affinity chromatography technology, PMID 23504944; affinity chromatography technology, PMID 20711182; affinity chromatography technology, PMID 19347031; affinity chromatography technology, PMID 19050071
- BCL2 interacts with BECN1 (physical association; BECN1 dna). anti tag coimmunoprecipitation, epithelial cell, cervical cancer cell line, PMID 19347031; coimmunoprecipitation, epithelial cell, cervical cancer cell line, PMID 17438366; tandem affinity purification, epithelial cell, osteosarcoma cell line, PMID 19050071; two hybrid, PMID 16179260; anti tag coimmunoprecipitation, epithelial cell, embryonic kidney cell line, PMID 16179260; coimmunoprecipitation, epithelial cell, cervical cancer cell line, PMID 16179260; anti bait coimmunoprecipitation, epithelial cell, prostate adenocarcinoma cell, PMID 19273585; anti bait coimmunoprecipitation, epithelial cell, pancreatic adenocarcinoma cell line, PMID 20622903; affinity chromatography technology, PMID 21543763; affinity chromatography technology, PMID 20889974; anti tag coimmunoprecipitation, PMID 19050071; affinity chromatography technology, PMID 21358617; affinity chromatography technology, PMID 20010695; affinity chromatography technology, PMID 23564079; anti bait coimmunoprecipitation, PMID 19959994; anti tag coimmunoprecipitation, PMID 21358617; anti tag coimmunoprecipitation, PMID 23954414; anti bait coimmunoprecipitation, PMID 24034250; affinity chromatography technology, PMID 23316280; affinity chromatography technology, PMID 21971985; affinity chromatography technology, PMID 23479509; affinity chromatography technology, PMID 22622204; affinity chromatography technology, PMID 23504944; affinity chromatography technology, PMID 20711182; affinity chromatography technology, PMID 19347031; affinity chromatography technology, PMID 19050071
- BCL2 interacts with CEBPB (physical association; BCL2 dna). unspecified method, PMID 12970736; chromatin immunoprecipitation assays, lymphocyte, myeloma cell line, PMID 19717648; chromatin immunoprecipitation assay, B cell, Burkitt lymphoma cell line, PMID 19487031
- BCL2 interacts with Fkbp8 (physical association). two hybrid, PMID 12510191
- BCL2 interacts with GLI1 (physical association; BCL2 dna). unspecified method, PMID 15520176; unspecified method, PMID 14555646; chromatin immunoprecipitation assay, cholangiocarcinoma cell line, PMID 21483830
- BCL2 interacts with GLI2 (physical association; BCL2 dna). unspecified method, PMID 15520176; chromatin immunoprecipitation assay, cholangiocarcinoma cell line, PMID 21483830
- BCL2 interacts with GLI2 (transcriptional regulation; BCL2 dna). electrophoretic mobility shift assay, PMID 15520176
- BCL2 interacts with LEF1 (physical association; BCL2 dna). chromatin immunoprecipitation assay, T cell, T-lymphocyte cell line, PMID 21795403
- BCL2 interacts with LGALS3 (physical association). anti bait coimmunoprecipitation, T cell, T-lymphocyte cell line, PMID 8692888
- BCL2 interacts with MYB (physical association; BCL2 dna). chromatin immunoprecipitation assay, T cell, T-lymphocyte cell line, PMID 21795403
- BCL2 interacts with PPP2R4 (physical association). anti bait coimmunoprecipitation, hepatoma cell line, PMID 15225643
- BCL2 interacts with STAT3 (physical association; BCL2 dna). chromatin immunoprecipitation assay, glioblastoma cell line, PMID 15805299
- BCL2 physically interacts with BAD (physical interaction). surface plasmon resonance, PMID 15694340; gst pull down, kidney cell line, PMID 15849194; two hybrid, PMID 7834748; pull down, PMID 15849194; two hybrid, PMID 9130713; competition binding, PMID 15694340; coimmunoprecipitation, PMID 15990872; two hybrid, PMID 15574335
- BCL2 physically interacts with FKBP8 (physical interaction). anti tag coimmunoprecipitation, PMID 15733859; two hybrid, PMID 15733859; pull down, PMID 15733859; pull down, PMID 17379601; pull down, PMID 15990872; far western blotting, PMID 17942410
- BCL2 physically interacts with RAF1 (physical interaction). anti tag coimmunoprecipitation, kidney cell line, PMID 15849194; two hybrid, PMID 8929532; pull down, PMID 8929532
- BCL2 physically interacts with RB1 (physical interaction; BCL2 dna). chromatin immunoprecipitation assays, epithelial cell, breast adenocarcinoma cell line, PMID 12391156; cross-linking study, PMID 12391156
- BCL2 physically interacts with TFAP2A (physical interaction; BCL2 dna). electrophoretic mobility supershift assay, keratinocyte, keratinocyte cell line, PMID 12391156; chromatin immunoprecipitation assays, epithelial cell, breast adenocarcinoma cell line, PMID 12391156
- Complex of 3 interactors (physical association). anti bait coimmunoprecipitation, lung, PMID 17525161
- Complex of 3 interactors (physical association). anti tag coimmunoprecipitation, melanoma cell line, PMID 22705850
- FKBP8 interacts with BCL2 (physical association). pull down, PMID 17942410; two hybrid, PMID 12510191; anti tag coimmunoprecipitation, fibroblast, embryonic fibroblast cell line, PMID 12510191; coimmunoprecipitation, epithelial cell, cervical cancer cell line, PMID 12510191; affinity chromatography technology, PMID 12510191; imaging technique, PMID 15733859; affinity chromatography technology, PMID 17942410; affinity chromatography technology, PMID 15990872; two hybrid, PMID 15733859
- KLF4 interacts with BCL2 (physical association; BCL2 dna). chromatin immunoprecipitation assay, T cell, T-lymphocyte cell line, PMID 25644173
- MAPK1 interacts with BCL2 (physical association). anti bait coimmunoprecipitation, PMID 15225643
- Phosphorylation of BCL2 by MAPK1 (phosphorylation reaction; MAPK1 as enzyme, BCL2 as enzyme target). experimental interaction detection, PMID 15225643; protein kinase assay, PMID 15225643
- Phosphorylation of BCL2 by MAPK8 (phosphorylation reaction; MAPK8 as enzyme, BCL2 as enzyme target). in-gel kinase assay, PMID 15733859; experimental interaction detection, PMID 15733859